Pathway figure: Marketed nonsteroidal anti-inflammatory agents, antihypertensives, and human immunodeficiency virus protease inhibitors: as-yet-unused weapons of the oncologists’ arsenal.
Paper: Marketed nonsteroidal anti-inflammatory agents, antihypertensives, and human immunodeficiency virus protease inhibitors: as-yet-unused weapons of the oncologists’ arsenal. Panagiota Papanagnou, et al. Ther Clin Risk Manag. 2015;11:807-819. PMC4445694, F1
Automatic matches of the figure's words to Homo sapiens gene names (unchecked): STAT3, AR, SP1

Caption: Nelfinavir-regulated signaling pathways which affect tumor cell biology or determine the effectiveness of antitumor therapy.Notes: (A) The human immunodeficiency virus protease inhibitor nelfinavir triggers both apoptotic and non-apoptotic cell-death in cancer cells. Still, nelfinavir also acts as an Akt inhibitor and induces an autophagic response that counteracts either mode of cell death. (B) Under normoxic and hypoxic conditions nelfinavir suppresses Sp1- and HIF-1α-mediated upregulation of VEGF, respectively. Both of these pathways are possibly blunted due to a nelfinavir-induced inhibition of Akt, which in turn positively controls Sp1 and HIF-1α. Nelfinavir also increases tumor oxygenation. The latter possibly accounts for the radiosensitizing effects of this drug. (C) In prostate cancer cells, the antiproliferative effects of nelfinavir are mechanistically associated with inhibition of the IL-6/STAT3 axis (either at the level of STAT3 phosphorylation triggered by IL-6 or at the level of STAT3 binding at deoxyribonucleic acid [DNA] in the form of a dimer) and inhibition of the Akt pathway. Both of these molecular events eventually result in perturbed AR-mediated signaling, due to the fact that STAT3 and Akt serve as transcriptional coactivators for AR (shown as a blue dimer bound to DNA). Upward-pointing arrows symbolize upregulation, whereas downward-pointing arrows symbolize downregulation. The red “X” denotes perturbed pathway or process.Abbreviations: IL, interleukin; STAT, Signal transducer and activator of transcription; AR, androgen receptor; SP, specificity protein; ARE, androgen response element; HIF, hypoxia-inducible factor; VEGF, vascular endothelial growth factor.
